Glycan: (Glc)2 (Man)2
KEGG glycan G08821

Properties:
- Mass: 666.6
- Composition: (Glc)2 (Man)2

Cross-references:
- CCSD
- GlyTouCan: G38985BP
- JCGGDB: JCGG-STR014281
